Ecm2 (MGI:MGI:3039578)
Organism: Mus musculus
Type: Gene Ontology causal activity model

Annotated activities:
- Ecm2 has collagen V binding [PMID 18757743]
- Ecm2 has collagen binding [PMID 18757743]
- Ecm2 has heparin binding [PMID 18757743]
- Ecm2 acts causally upstream of or within extracellular matrix organization [PMID 18757743]
- Ecm2 acts causally upstream of or within positive regulation of cell-substrate adhesion [PMID 18757743]
Other statements:
- Ecm2 (located in extracellular matrix) [PMID 18757743]
- Ecm2 (located in interstitial matrix (part of ligament)) [PMID 18757743]
- Ecm2 (located in interstitial matrix (part of periosteum)) [PMID 18757743]
- Ecm2 (located in interstitial matrix (part of tendon)) [PMID 18757743]